RHEA:24172: 3-oxo-5beta-steroid 4-dehydrogenase

Enzyme classification: EC 1.3.99.6, 3-oxo-5beta-steroid 4-dehydrogenase
Equation: a 3-oxo-5beta-steroid + A = a 3-oxo-Delta(4)-steroid + AH2
Left side:
- a 3-oxo-5beta-steroid [3-oxo-5β-steroid]: CHEBI:1624; formula C19H29OR, charge 0; SMILES *C1CCC2C3CC[C@@H]4CC(=O)CCC4(C)C3CCC12C
- A [hydrogen acceptor]: CHEBI:13193; formula R, charge 0; SMILES *
Right side:
- a 3-oxo-Delta(4)-steroid [3-oxo-Δ4 steroid]: CHEBI:47909; formula C19H27OR, charge 0; SMILES *C1CCC2C3CCC4=CC(=O)CCC4(C)C3CCC12C
- AH2 [hydrogen donor]: CHEBI:17499; formula H2R, charge 0; SMILES [H]*[H]
Reaction SMILES (left to right): *C1CCC2C3CC[C@]4([H])CC(=O)CCC4(C)C3CCC12C.*>>*C1CCC2C3CCC4=CC(=O)CCC4(C)C3CCC12C.[H]*[H]
Status: approved, chemically balanced.
Gene Ontology function: GO:0047568 3-oxo-5-beta-steroid 4-dehydrogenase activity
Cross-references: MetaCyc 3-OXO-5-BETA-STEROID-4-DEHYDROGENASE-RXN; KEGG R02642
General form of 1 reaction(s):
- a 3-oxo-5beta-steroid + NADP(+) = a 3-oxo-Delta(4)-steroid + NADPH + H(+) (RHEA:54412)

Literature: PMID:5907467
